Pathway: biotin biosynthesis
Organism: Psychrobacter arcticus (strain DSM 17307 / VKM B-2377 / 273-4)

Class: Cofactor biosynthesis

Sub-pathway: biotin from 7,8-diaminononanoate
Step 2 of 2: Biotin synthase, gene bioB (Psyc_1861), UniProt Q4FQJ9, EC 2.8.1.6
  (4R,5S)-dethiobiotin + (sulfur carrier)-SH + 2 reduced [2Fe-2S]-[ferredoxin] + 2 S-adenosyl-L-methionine = (sulfur carrier)-H + biotin + 2 5'-deoxyadenosine + 2 L-methionine + 2 oxidized [2Fe-2S]-[ferredoxin] [RHEA:22060]
  Cofactors: [4Fe-4S] cluster, [2Fe-2S] cluster
  Evidence for the pathway: by sequence model
